Biological Adaptations of Tumor Cells to Radiation Therapy
Biological Adaptations of Tumor Cells to Radiation Therapy. Angeles Carlos-Reyes, et al. Front Oncol. 2021;11:718636. PMC8652287, F2

Cellular mechanisms associated with radioresistance. Cytoplasmic membrane, reticulum endoplasmic, and mitochondria are the main organelles where tumor cells assemble a response to develop radioresistance. Radiation can damage the endoplasmic reticulum (ER) homeostatic state and cause ER stress that will favor radioresistance. This last is also supported by mitochondrial alterations, metabolic remodeling, and by an increase in plasma membrane interconnections favoring the formation of cytoplasmic bridges. Cetuximab promotes radioresistance involving ERS pathway IRE1α/ATF6-GRP78. Silencing GRP78 inhibits the cooperative effects of radiotherapy and cetuximab inhibiting DSB repair and autophagy in OPCC. IRE1 promotes radioresistance in HPV-negative OPCC through IL-6 activation. Decreased MPC1 expression favors EMT and promotes radioresistance of cancer.

Automatic matches of the figure's words to Homo sapiens gene names (unchecked): CAV1, DIP, ATF6, EIF2A, MPC1, SIRT3, KLC1
Automatic matches of the figure's words to Mus musculus gene names (unchecked): Loca1, Atf6, Eif2a, Mpc1, Sirt3, Klc1
